cenicriviroc
organism not stated, Comparative Toxicogenomics Database, MeSH C506967

Interactions in context:
- cenicriviroc binds to and results in decreased activity of CCR5 protein (PMID 21539377)
